Organism: Homo sapiens
Source: UniProt keyword, keyword

Members (98):
1. ABHD12, ABHD5, AGK, AGPS, ARL2, BFSP1, BFSP2, CHMP4B, CLPB, COL11A1, COL2A1, COPB1, CRYAA, CRYAB, CRYBA1, CRYBA2, CRYBA4, CRYBB1, CRYBB2, CRYBB3, CRYGB, CRYGC, CRYGD, CRYGS, CTDP1, CYP27A1, DKC1, DMPK, DNMBP, EBP, EPG5, EPHA2, ERCC1, ERCC2, ERCC6, FAR1, FOXE3, FTL, FYCO1, GALK1, GALT, GCNT2, GFER, GJA1, GJA3, GJA8, GLS, GNPAT, HMX1, HSF4
2. HYCC1, IARS2, INPP5K, KCNA4, KCNJ13, LEMD2, LIM2, LONP1, LSS, MAF, MED27, MIP, MSMO1, MT-CYB, MVK, MYH9, NHS, NOP10, NUP188, OCRL, OPA3, PANK4, PEX7, PHYH, PIK3C2A, PISD, PITX3, PSMC3, RAB3GAP1, RAB3GAP2, RDH11, RECQL4, SIPA1L3, SIX6, SLC16A12, SLC2A1, SLC33A1, SMG8, SRD5A3, TDRD7, TKFC, TRPM3, UNC45B, VCAN, VIM, VPS4A, VSX2, WFS1

Category: Cataract